Organism: Homo sapiens

Regulation collected from pathway and interaction resources:
1. AR (Androgen receptor) regulates transcription of [this gene product] [HTRIdb; PMID 20610535]

Intercellular roles and location: intracellular

Target: FAM222B
Identifier: Q8WU58
Protein name: Protein FAM222B